Organism: Escherichia coli (strain K12 / DH10B)

Sub-pathway: L-asparagine from L-aspartate (ammonia route)
Step 1 of 1: Aspartate--ammonia ligase, gene asnA (ECDH10B_3932), UniProt B1X9X2, EC 6.3.1.1
  L-aspartate + NH4(+) + ATP = L-asparagine + AMP + diphosphate + H(+) [RHEA:11372]
  Location: Cytoplasm
  Evidence for the pathway: by sequence model

Pathway: L-asparagine biosynthesis (amino-acid biosynthesis) in Escherichia coli (strain K12 / DH10B).
